Organism: Pan troglodytes
Source: miRTarBase
Content: experimentally tested microRNA to target interactions; genes are those of the organism named

Repressed targets with strong evidence (1):
- PTGS2 (prostaglandin-endoperoxide synthase 2): Luciferase reporter assay (site CAGCUCAG); PMID 23611898

microRNA: hsa-miR-558
